Organism: Pseudomonas aeruginosa PAO1
Location: Cytoplasmic
General function: DNA-templated transcription, initiation, regulation of transcription, DNA-templated, siderophore transport, cell surface receptor signaling pathway
Specific function: DNA binding, sequence-specific DNA binding transcription factor activity, sigma factor activity, siderophore uptake transmembrane transporter activity, signaling receptor activity

Gene Ontology
Function: DNA binding; sequence-specific DNA binding transcription factor activity; sigma factor activity; siderophore uptake transmembrane transporter activity; signaling receptor activity
Process: DNA-templated transcription, initiation; regulation of transcription, DNA-templated; siderophore transport; cell surface receptor signaling pathway

Protein: ECF sigma factor, FemI (femI, PA1912)